Level of organisation: Cellular
Component: process gene expression (GO:0010467), object phosphoenolpyruvate carboxykinase, cytosolic [GTP] (PR:000012416), action decreased
Upstream events: Activation, AhR
Downstream events: Accumulation, Fatty acid

Name: Decreased, PCK1 expression (control point for glycolysis/gluconeogenesis pathway)
Key event 216, AOP-Wiki

Part of:
- AhR activation leading to hepatic steatosis (AOP 57, as key event)